Automatic matches of the figure's words to Homo sapiens gene names (unchecked): GSTM3, GSTM1, GSTP1, GSTA5, GSTM2, BRD2, GSTK1, GSTA3, NLRP1, GSTO1, GSTM5, GSTM4, GSTT2B, GSTA2, GSTO2, GSTZ1, GSTT2, GSTA1, GSTA4

Caption: Metabolism of SFN via the mercapturic acid pathway. GST, glutathione-S-transferase; GTP, γ-glutamyltranspeptidase; CGase, cysteinylglycinase; NAT, N-acetyltransferase.
Paper: Dietary Sulforaphane, a Histone Deacetylase Inhibitor for Cancer Prevention. Emily Ho, et al. J Nutr. 2009 Dec;139(12):2393-2396. PMC2777483, FIGURE 3
Pathway figure: Metabolism of SFN via the mercapturic acid pathway
